Regulon: NAM regulon
Species: Arabidopsis thaliana
Database: ATRM (Arabidopsis Transcriptional Regulatory Map)
Regulator gene: AT1G52880, NAC (No Apical Meristem) domain transcriptional regulator superfamily protein

Activated targets (1):
- LFY (AT5G61850), floral meristem identity control protein LEAFY (LFY): PMID 19095941
